SynGO synapse annotation of Snx27
GO-CAM causal activity model. Organism: Mus musculus.
Rationale: Fig2h: Miniature excitatory postsynaptic currents (mEPSCs) from CA1 hippocampal neurons displayed a significantly lower amplitude in Snx27+/- neurons compared to Snx27+/+ neurons. Fig2i: LTP induced by high-frequency trains (100 Hz for 1 s) was significantly reduced in Snx27+/- mice compared to controls. Both these results suggest that Snx27+/-might affect both AMPAR- and NMDAR-dependent synaptic events. Fig 3a: Western blot analysis shows that Snx27+/- mice had lower amounts of GluR1, GluR2, NR1, NR2A and NR2B in both synaptosomal membranes and PSD fractions compared to Snx27+/+ littermates. Fig 4d-f: Cell surface biotinylation experiments show that overexpression of SNX27 resulted in increased cell surface amounts of GluR1 and NR1 in GluR1-HEK293 and NR1-NR2A-HEK293 cells. Conversely, knockdown of SNX27 resulted in reduced cell surface expression of GluR1 and NR1. This effect was also evident in primary neurons; with a decrease in cell surface expression of GluR1 and NR1 in primary neurons derived from Snx27+/- mice. Fig 4g-h: Receptor recycling assay shows that overexpression of SNX27 decreased the amount of internalized biotinylated GluR1 in GluR1-HEK293 cells. Consistent with these overexpression experiments, biotin-labelled GluR1 after treatment with SNX27 siRNA showed increased internalized biotinylated GluR1as compared to control siRNA. Supplementary Fig 7: SNX27 does not influence endocytosis of GluR1.. Experimental description: Snx27+/+, Snx27+/- and Snx27-/- mice were generated by crossing heterozygotes on C57BL/6 and 129/SV mixed backgrounds to produce F1 hybrid background mice. Cell surface biotinylation experiments were conducted in HEK cells.

Annotated activities:
1. activity of Snx27 [PMID 23524343]
   part of: regulation of postsynaptic membrane neurotransmitter receptor levels (occurs in glutamatergic synapse (part of hippocampal formation)) [PMID 23524343]
2. activity of Snx27 [PMID 23524343]
   part of: regulation of postsynaptic membrane neurotransmitter receptor levels (occurs in Schaffer collateral - CA1 synapse) [PMID 23524343]

Gene products: Snx27